Organism: Rhodopseudomonas palustris (strain HaA2)

Sub-pathway: L-threonine from L-aspartate
Step 4 of 5: Homoserine kinase, gene thrB (RPB_1341), UniProt Q2J0F9, EC 2.7.1.39
  L-homoserine + ATP = O-phospho-L-homoserine + ADP + H(+) [RHEA:13985]
  Evidence for the pathway: by sequence model

Pathway: L-threonine biosynthesis (amino-acid biosynthesis) in Rhodopseudomonas palustris (strain HaA2).
